EC 2.1.1.338: desmethylxanthohumol 6'-O-methyltransferase

Reaction catalysed:
- desmethylxanthohumol + S-adenosyl-L-methionine = xanthohumol + S-adenosyl-L-homocysteine + H(+)
Comments:
- Found in hops (Humulus lupulus).
- The enzyme can also methylate xanthogalenol.
Class: Transferases (EC 2.-.-.-) > Transferring one-carbon groups (EC 2.1.-.-) > Methyltransferases (EC 2.1.1.-)
Rhea reactions: desmethylxanthohumol + S-adenosyl-L-methionine = xanthohumol + S-adenosyl-L-homocysteine + H(+) (RHEA:51696); xanthogalenol + S-adenosyl-L-methionine = 4'-O-methylxanthohumol + S-adenosyl-L-homocysteine + H(+) (RHEA:51700)
Pathways recorded on its proteins:
- Secondary metabolite biosynthesis (2)

Swiss-Prot proteins (2 in 1 organisms):
- Humulus lupulus (European hop): OMT1 (B0ZB55), OMT2 (B0ZB56)
